Clnk (MGI:MGI:1351468)
Organism: Mus musculus
Type: Gene Ontology causal activity model

Annotated activities:
- Clnk acts causally upstream of or within cell surface receptor protein tyrosine kinase signaling pathway [direct assay: PMID 10562326]
- Clnk has protein binding; input Pecam1 [physical interaction: PMID 10562326]